Reaction: 3-methylbutanoyl-CoA + 4-(3-methylbutanoyl)sucrose = CoA + 3,4-di(3-methylbutanoyl)sucrose
Mass and charge balanced.

The same reaction in each source database:
- MetaCyc: 4-(3-methylbutanoyl)sucrose + 3-methylbutanoyl-CoA => 3,4-di(3-methylbutanoyl)sucrose + coenzyme A

Names: sucrose-4-isovalerate-3-isovaleoyltransferase
EC numbers: 2.3.1
Source identifiers: MetaCyc RXN18C3-30
MetaNetX MNXR165297
